MNXR169521: N-terminal amino-acid N(alpha)-acetyltransferase NatA

Reaction: N-terminal L-threonyl-[protein] (MNXM1090527) + acetyl-CoA (MNXM1104266) = N-terminal N(alpha)-acetyl-L-threonyl-[protein] (MNXM1090528) + CoA (MNXM727276)
Not balanced or not checked.
Compounds:
- N-terminal L-threonyl-[protein] (MNXM1090527; rheaG:12709)
- acetyl-CoA (MNXM1104266; chebi:57288), C23H34N7O17P3S, charge -4, SMILES CC(=O)SCCNC(=O)CCNC(=O)[C@H](O)C(C)(C)COP(=O)([O-])OP(=O)([O-])OC[C@H]1O[C@@H](N2C=NC3=C2N=CN=C3N)[C@H](O)[C@@H]1OP(=O)([O-])[O-]
- N-terminal N(alpha)-acetyl-L-threonyl-[protein] (MNXM1090528; rheaG:12710)
- CoA (MNXM727276; chebi:57287), C21H32N7O16P3S, charge -4, SMILES CC(C)(COP(=O)([O-])OP(=O)([O-])OC[C@H]1O[C@@H](N2C=NC3=C2N=CN=C3N)[C@H](O)[C@@H]1OP(=O)([O-])[O-])[C@@H](O)C(=O)NCCC(=O)NCCS
EC numbers: 2.3.1.255 (N-terminal amino-acid N(alpha)-acetyltransferase NatA)

The same reaction in each source database:
- Rhea 50516: N-terminal L-threonyl-[protein] + acetyl-CoA = N-terminal N(alpha)-acetyl-L-threonyl-[protein] + CoA + H(+)
